Durapatite
Rattus norvegicus, Comparative Toxicogenomics Database, MeSH D017886

Durapatite analog results in increased secretion of protein:
- Il1b, Il6, Tnf (PMID 22939914)

Durapatite analog results in increased expression of:
- Ccl2, Ccl3 (PMID 22939914)

Durapatite analog results in increased expression of mRNA:
- Nos2 (PMID 22939914)

Durapatite analog results in increased expression of protein:
- Nos2 (PMID 22939914)
